SLC5A6: pathway-derived functional interactions
Reactome functional interaction network. Organism: Homo sapiens.

SLC5A6 is functionally linked, without direction, to [same complex] PDZD11.